MNXR188940: Uptake of uptake of Hexadecanoate by the enterocytes by the enterocytes

Reaction: tetradecanoyl-CoA (MNXM1104283) [side 1] + diphosphate (MNXM11) [side 1] + AMP (MNXM728294) [side 1] = tetradecanoate (MNXM314) [side 2] + ATP (MNXM3) [side 1] + CoA (MNXM727276) [side 1]
Mass and charge balanced. Transport between compartments.
Compounds:
- tetradecanoyl-CoA (MNXM1104283; chebi:57385), C35H58N7O17P3S, charge -4, SMILES CCCCCCCCCCCCCC(=O)SCCNC(=O)CCNC(=O)[C@H](O)C(C)(C)COP(=O)([O-])OP(=O)([O-])OC[C@H]1O[C@@H](N2C=NC3=C2N=CN=C3N)[C@H](O)[C@@H]1OP(=O)([O-])[O-]
- diphosphate (MNXM11; chebi:33019), HO7P2, charge -3, SMILES [H]OP(=O)([O-])OP(=O)([O-])[O-]
- AMP (MNXM728294; chebi:456215), C10H12N5O7P, charge -2, SMILES NC1=NC=NC2=C1N=CN2[C@@H]1O[C@H](COP(=O)([O-])[O-])[C@@H](O)[C@H]1O
- tetradecanoate (MNXM314; chebi:30807), C14H27O2, charge -1, SMILES CCCCCCCCCCCCCC(=O)[O-]
- ATP (MNXM3; chebi:30616), C10H12N5O13P3, charge -4, SMILES NC1=NC=NC2=C1N=CN2[C@@H]1O[C@H](COP(=O)([O-])OP(=O)([O-])OP(=O)([O-])[O-])[C@@H](O)[C@H]1O
- CoA (MNXM727276; chebi:57287), C21H32N7O16P3S, charge -4, SMILES CC(C)(COP(=O)([O-])OP(=O)([O-])OC[C@H]1O[C@@H](N2C=NC3=C2N=CN=C3N)[C@H](O)[C@@H]1OP(=O)([O-])[O-])[C@@H](O)C(=O)NCCC(=O)NCCS
EC numbers: 6.2.1.3 (long-chain-fatty-acid--CoA ligase)

The same reaction in each source database:
- BiGG TTDCAFATPc (Uptake of uptake of Hexadecanoate by the enterocytes by the enterocytes): AMP C10H12N5O7P [cytosol] + Diphosphate [cytosol] + Tetradecanoyl-CoA (n-C14:0CoA) [cytosol] = ATP C10H12N5O13P3 [cytosol] + Coenzyme A [cytosol] + Tetradecanoate (n-C14:0) [extracellular]
- ModelSEED rxn08450 (fatty-acid-CoA ligase (tetradecanoate transport via vectoral Co-A coupling); FACOAL140t2pp): ATP [inside] + CoA [inside] + Myristic acid [outside] = PPi [inside] + AMP [inside] + H+ [outside] + Myristoyl-CoA [inside]
- ModelSEED rxn13828 (fatty-acid--CoA ligase (n-C14:0) transport; FACOAL140(n)t): ATP [inside] + CoA [inside] + Myristic acid [outside] = PPi [inside] + AMP [inside] + H+ [inside] + Myristoyl-CoA [inside]
- VMH TTDCAFATPc: ATP [cytosol] + Coenzyme A [cytosol] + tetradecanoate (n-C14:0) [extracellular] => AMP [cytosol] + Diphosphate [cytosol] + Tetradecanoyl-CoA (n-C14:0CoA) [cytosol]
